MNXR202657: reaction in the MetaNetX namespace

Reaction: UDP + H(+) + a ganglioside GT1c = UDP-alpha-D-galactose + a ganglioside GT2
Mass and charge balanced.
Compounds:
- UDP (MNXM1102128; chebi:58223), C9H11N2O12P2, charge -3, SMILES O=C1C=CN([C@@H]2O[C@H](COP(=O)([O-])OP(=O)([O-])[O-])[C@@H](O)[C@H]2O)C(=O)N1
- H(+) (MNXM1; mnx:PROTON), H, charge 1, SMILES [H+]
- a ganglioside GT1c (MNXM742666; chebi:141743), C63H98N5O47*2, charge -3, SMILES [*]C(=O)N[C@@H](CO[C@@H]1O[C@H](CO)[C@@H](O[C@@H]2O[C@H](CO)[C@H](O[C@@H]3O[C@H](CO)[C@H](O)[C@H](O[C@@H]4O[C@H](CO)[C@H](O)[C@H](O)[C@H]4O)[C@H]3NC(C)=O)[C@H](O[C@]3(C(=O)[O-])C[C@H](O)[C@@H](NC(C)=O)[C@H]([C@H](O)[C@@H](CO)O[C@]4(C(=O)[O-])C[C@H](O)[C@@H](NC(C)=O)[C@H]([C@H](O)[C@@H](CO)O[C@]5(C(=O)[O-])C[C@H](O)[C@@H](NC(C)=O)[C@H]([C@H](O)[C@H](O)CO)O5)O4)O3)[C@H]2O)[C@H](O)[C@H]1O)[C@@H]([*])O
- UDP-alpha-D-galactose (MNXM1104754; chebi:66914), C15H22N2O17P2, charge -2, SMILES O=C1C=CN([C@@H]2O[C@H](COP(=O)([O-])OP(=O)([O-])O[C@H]3O[C@H](CO)[C@H](O)[C@H](O)[C@H]3O)[C@@H](O)[C@H]2O)C(=O)N1
- a ganglioside GT2 (MNXM742671; chebi:141748), C57H88N5O42*2, charge -3, SMILES [*]C(=O)N[C@@H](CO[C@@H]1O[C@H](CO)[C@@H](O[C@@H]2O[C@H](CO)[C@H](O[C@@H]3O[C@H](CO)[C@H](O)[C@H](O)[C@H]3NC(C)=O)[C@H](O[C@]3(C(=O)[O-])C[C@H](O)[C@@H](NC(C)=O)[C@H]([C@H](O)[C@@H](CO)O[C@]4(C(=O)[O-])C[C@H](O)[C@@H](NC(C)=O)[C@H]([C@H](O)[C@@H](CO)O[C@]5(C(=O)[O-])C[C@H](O)[C@@H](NC(C)=O)[C@H]([C@H](O)[C@H](O)CO)O5)O4)O3)[C@H]2O)[C@H](O)[C@H]1O)[C@@H]([*])O

The same reaction in each source database:
- Rhea 77431: a ganglioside GT2 + UDP-alpha-D-galactose = a ganglioside GT1c + UDP + H(+)
